Pentose Phosphate Pathway in Pseudomonas putida KT2440
Subsystem of iJN1463, a genome-scale metabolic model of Pseudomonas putida KT2440. It holds 7 reactions and 7 genes.

reaction | equation | compartment | EC | gene rule | PMID
Glucose 6 phosphate isomerase | D-Glucose 6-phosphate <=> Beta D glucose 6 phosphate | cytosol | 5.3.1.9, 5.1.3.15 | pgi-I [PP_1808] or pgi-II [PP_4701] | -
Phosphogluconate dehydrogenase | 6-Phospho-D-gluconate + NADP+ => CO2 + NADPH + D-Ribulose 5-phosphate | cytosol | 1.1.1.44, 1.1.1.351 | gntZ [PP_4043] | -
Ribulose 5-phosphate 3-epimerase | D-Ribulose 5-phosphate <=> D-Xylulose 5-phosphate | cytosol | 5.1.3.1 | rpe [PP_0415] | -
Transketolase | Alpha-D-Ribose 5-phosphate + D-Xylulose 5-phosphate <=> Glyceraldehyde 3-phosphate + Sedoheptulose 7-phosphate | cytosol | 2.2.1.1 | tktA [PP_4965] | -
Transaldolase | Glyceraldehyde 3-phosphate + Sedoheptulose 7-phosphate <=> D-Erythrose 4-phosphate + D-Fructose 6-phosphate | cytosol | 2.2.1.2 | tal [PP_2168] | -
Transketolase | D-Erythrose 4-phosphate + D-Xylulose 5-phosphate <=> D-Fructose 6-phosphate + Glyceraldehyde 3-phosphate | cytosol | 2.2.1.1 | tktA [PP_4965] | -
Ribose-5-phosphate isomerase | Alpha-D-Ribose 5-phosphate <=> D-Ribulose 5-phosphate | cytosol | 5.3.1.6 | rpiA [PP_5150] | -